Mpst (MGI:MGI:2179733)
Organism: Mus musculus
Type: Gene Ontology causal activity model

Annotated activities:
- Mpst has 3-mercaptopyruvate sulfurtransferase activity [PMID 23759691]
Other statements:
- Mpst (located in mitochondrial inner membrane) [PMID 12865426]
- Mpst (located in mitochondrion (part of brain)) [PMID 14651853]
- Mpst (located in mitochondrion (part of heart)) [PMID 14651853]
- Mpst (located in mitochondrion (part of liver)) [PMID 14651853]
- Mpst (located in mitochondrion (part of metanephros)) [PMID 14651853]
- Mpst (located in mitochondrion) [PMID 18614015]